# GltC regulon

Organism: Staphylococcus haemolyticus JCSC1435
Source: RegPrecise 3
Regulator type: Transcription factor
Regulation mode: activator
Size: 3 genes in 2 operons
Method: comparative genomics reconstruction; positions are relative to the first gene's start codon

Regulated operons:
- gltB-gltD. Sites: TTCTAATTATTAGAA at -116 (score 5.4); ATCTAATTAATATAT at -94 (score 5.2). Genes: gltB (SH2540): glutamate synthase large subunit; gltD (SH2539): glutamate synthase small subunit.
- gltC. Sites: ATATATTAATTAGAT at -78 (score 5.2); TTCTAATAATTAGAA at -56 (score 5.4). Genes: gltC (SH2541): transcription activator of glutamate synthase operon.

Biological process: Glutamate metabolism
Effector: 2-oxoglutarate; Glutamate
Regulator family: LysR
Regulator locus tag: SH2541
Regulog: GltC - Staphylococcaceae
